Pathway: 7-cyano-7-deazaguanine biosynthesis
Organism: Leptospira biflexa serovar Patoc (strain Patoc 1 / ATCC 23582 / Paris)

Class: Purine metabolism

Member: 7-cyano-7-deazaguanine synthase, gene queC (LEPBI_I0175), UniProt B0SK77, EC 6.3.4.20
  7-carboxy-7-carbaguanine + NH4(+) + 2 ATP => 7-cyano-7-carbaguanine + 2 AMP + 2 diphosphate + 2 H(+) [RHEA:27982]
  7-carboxy-7-carbaguanine + ATP + H(+) => 7-carboxyadenylyl-7-carbaguanine + diphosphate [RHEA:85175]
  7-carboxyadenylyl-7-carbaguanine + NH4(+) => 7-amido-7-carbaguanine + AMP + 2 H(+) [RHEA:85179]
  7-amido-7-carbaguanine + ATP => 7-iminomethyladenylyl-7-carbaguanine + diphosphate [RHEA:85183]
  7-iminomethyladenylyl-7-carbaguanine => 7-cyano-7-carbaguanine + AMP + H(+) [RHEA:85187]
  Cofactors: Zn(2+)
  Function: Catalyzes the ATP-dependent conversion of 7-carboxy-7-deazaguanine (CDG) to 7-cyano-7-deazaguanine (preQ(0)).
  Evidence for the pathway: by sequence model
